Reaction: 5,6,7,8-tetrahydrosarcinapterin + Methyl-Co(III) corrinoid protein = H(+) + 5-methyltetrahydrosarcinapterin + Co(I) corrinoid protein
Mass and charge balanced.
Compounds:
- 5,6,7,8-tetrahydrosarcinapterin (MNXM1462; chebi:59924), C35H48N7O19P, charge -4, SMILES C[C@@H]1NC2=C(N[C@H]1[C@@H](C)NC1=CC=C(C[C@H](O)[C@H](O)[C@H](O)CO[C@H]3O[C@H](COP(=O)([O-])O[C@@H](CCC(=O)[O-])C(=O)N[C@@H](CCC(=O)[O-])C(=O)[O-])[C@@H](O)[C@H]3O)C=C1)C(=O)NC(N)=N2
- Methyl-Co(III) corrinoid protein (MNXM5822; keggC:C06020), C20H3CoN4*21, charge 1, SMILES [*]/C1=C2/N=C(/C([*])=C3\N=C(/C([*])=C4\N([Co+]C)C([*])(C([*])([*])C4([*])[*])C4([*])N=C1C([*])([*])C4([*])[*])C([*])([*])C3([*])[*])C([*])([*])C2([*])[*]
- H(+) (MNXM1; mnx:PROTON), H, charge 1, SMILES [H+]
- 5-methyltetrahydrosarcinapterin (MNXM38238; chebi:64267), C36H50N7O19P, charge -4, SMILES C[C@@H]1NC2=C(C(=O)NC(N)=N2)N(C)[C@H]1[C@@H](C)NC1=CC=C(C[C@H](O)[C@H](O)[C@H](O)CO[C@H]2O[C@H](COP(=O)([O-])O[C@@H](CCC(=O)[O-])C(=O)N[C@@H](CCC(=O)[O-])C(=O)[O-])[C@@H](O)[C@H]2O)C=C1
- Co(I) corrinoid protein (MNXM5691; keggC:C06021), C19CoN4*21, charge 0, SMILES [*]/C1=C2/N=C(/C([*])=C3\N=C(/C([*])=C4\N([Co])C([*])(C([*])([*])C4([*])[*])C4([*])N=C1C([*])([*])C4([*])[*])C([*])([*])C3([*])[*])C([*])([*])C2([*])[*]

The same reaction in each source database:
- KEGG: Methyl-Co(III) corrinoid protein + Tetrahydrosarcinapterin <=> Co(I) corrinoid protein + 5-Methyl-H4SPT
- ModelSEED: Methylcorrinoid + tetrahydrosarcinapterin = H+ + Corrinoid + 5-Methyl-H4SPT

Names: 5-methyltetrahydrosarcinapterin:corrinoid/iron-sulfur protein methyltransferase; 5-methyltetrahydrosarcinapterin:corrinoid/iron-sulfur protein Co-methyltransferase
EC numbers: 2.1.1.245 (5-methyltetrahydrosarcinapterin:corrinoid/iron-sulfur protein Co-methyltransferase)
Source identifiers: KEGG R10385, ModelSEED rxn40200
MetaNetX MNXR113732
